clarin
Organism: Homo sapiens
Source: HGNC, functional category of intercellular communication
Parent category: cell adhesion

Members (3):
- CLRN1, CLRN2, CLRN3